Organism: Legionella pneumophila (strain Paris)

Sub-pathway: L-seryl-tRNA(Sec) from L-serine and tRNA(Sec)
Step 1 of 1: Serine--tRNA ligase, gene serS (lpp0575), UniProt Q5X7N0, EC 6.1.1.11
  tRNA(Ser) + L-serine + ATP = L-seryl-tRNA(Ser) + AMP + diphosphate + H(+) [RHEA:12292]
  tRNA(Sec) + L-serine + ATP = L-seryl-tRNA(Sec) + AMP + diphosphate + H(+) [RHEA:42580]
  Location: Cytoplasm
  Evidence for the pathway: by sequence model

Pathway: selenocysteinyl-tRNA(Sec) biosynthesis (aminoacyl-trna biosynthesis) in Legionella pneumophila (strain Paris).
